A KEGG ortholog group

[Pathways]
  Flagellar assembly (map02040)

[Functional classification]
  KEGG Orthology (KO) > Brite Hierarchies > Protein families: signaling and cellular processes > Bacterial motility proteins
  Bacterial motility proteins > Flagellar system > Flagellar assembly proteins > H and T rings

This ortholog is flagellar H-ring protein FlgT.
KEGG ortholog K24343
Symbol: flgT

[References]
  Terashima H et al. The flagellar basal body-associated protein FlgT is essential for a novel ring structure in the sodium-driven Vibrio motor. J Bacteriol 192:5609-15 (2010) doi:10.1128/JB.00720-10
